MNXR121668: RXN-34.c

Reaction: urea (MNXM117) + H(+) (MNXM1) + L-canaline (MNXM6307) = L-canavanine (MNXM12052) + H2O (WATER)
Mass and charge balanced.
Compounds:
- urea (MNXM117; chebi:16199), CH4N2O, charge 0, SMILES [H]N([H])C(=O)N([H])[H]
- H(+) (MNXM1; mnx:PROTON), H, charge 1, SMILES [H+]
- L-canaline (MNXM6307; chebi:145769), C4H10N2O3, charge 0, SMILES NOCC[C@H]([NH3+])C(=O)[O-]
- L-canavanine (MNXM12052; chebi:78902), C5H13N4O3, charge 1, SMILES NC(=[NH2+])NOCC[C@H]([NH3+])C(=O)[O-]
- H2O (WATER; mnx:WATER), H2O, charge 0, SMILES [H]O[H]
EC numbers: 3.5.3.1 (arginase); 3.5.3.7 (guanidinobutyrase)

The same reaction in each source database:
- MetaCyc RXN-34: L-canavanine + H2O => H+ + L-canaline + urea
- SABIO-RK 7745: H2O + Canavanine = Urea + L-Canaline
- ModelSEED rxn23849 (RXN-34.c): H2O + Canavanine = H+ + Urea + Canaline
- ModelSEED rxn33247 (RXN-34; rxn1131_p): H2O + Canavanine = H+ + Urea + Canaline
- ModelSEED rxn33248 (RXN-34; rxn1131_m): H2O + Canavanine = H+ + Urea + Canaline
